Pathway figure: Emerging Role of Autophagy in Alcoholic Liver Disease
Paper: The Emerging Role of Autophagy in Alcoholic Liver Disease. Wen-Xing Ding, et al. Exp Biol Med (Maywood). ;236(5):546-556. PMC4096159, F2
Automatic matches of the figure's words to Homo sapiens gene names (unchecked): PTEN, TSC1, TSC2, RHEB, MTOR

Caption: Autophagy in mammalian cells can be activated by various stimuli. Although the suppression of the mammalian target of rapamycin (mTOR) is a major signaling pathway regulating autophagy, autophagy can also be activated independent of mTOR by various stimuli. Two major pathways that regulate mTOR in mammalian cells are the PI3K-Akt and AMPK pathways. The PI3K-Akt pathway is triggered by the binding of insulin growth factors (IGF or other growth factors) to its receptor, thereby activating PI3K. Activated PI3K converts PIP2 to PIP3 to activate Akt. Akt then phosphorylates and inactivates the TSC1/TSC2 complex resulting in activation of Rheb and mTOR. AMPK is normally activated by its upstream kinase LKB-1 or by an increased intracellular ratio of AMP/ATP. AMPK can be suppressed by chemical inhibitors such as compound C. Active AMPK then directly phosphorylates TSC2 and inhibits mTOR to activate autophagy. mTOR also phosphorylates two downstream targets 4E-BP1 and p70S6K that control protein translation.
